PIK3C2G (Homo sapiens): relations recorded in Recon X
These relations were computed from reaction records, so a cited paper may support only one of the underlying steps.

PIK3C2G catalyses a step that follows the step catalysed by CDIPT [PMID 2425833, 7624799, 7628435, 7713498, 8246984, 9113989 and 3 more]; INPP5B [PMID 1718960, 7624799, 7713498, 7721860, 7761412, 8246984 and 7 more]; INPP5E [PMID 7624799, 7713498, 7721860, 7761412, 8246984, 8634694 and 13 more]; MTMR3 [PMID 7556092, 9043658, 9211928, 10358929, 11493657]; OCRL [PMID 7624799, 7713498, 7721860, 7761412, 8246984, 8634694 and 13 more]; PI4K2A [PMID 164238, 7624799, 7713498, 8246984, 8662589, 9113989 and 21 more]; PI4KB [PMID 164238, 7624799, 7713498, 7961848, 8246984, 8662589 and 19 more]; PIK3C2A [PMID 9043658, 9211928, 10358929, 11493657]; PIK3C2B [PMID 9043658, 9211928, 10358929, 11493657]; PIK3C3 [PMID 9043658, 9211928, 10358929, 11493657]; PIK3CA [PMID 9043658, 9211928, 10358929, 11493657]; PIK3CG [PMID 9043658, 9211928, 10358929, 11493657]; PIP4K2A [PMID 9043658, 9211928, 10231032, 10358929, 11493657]; PIP4K2B [PMID 9043658, 9211928, 10231032, 10358929, 11493657]; PIP4K2C [PMID 9043658, 9211928, 10231032, 10358929, 11493657]; PIP5K1A [PMID 9043658, 9211928, 9660759, 10231032, 10358929, 11493657]; PIP5K1B [PMID 9043658, 9211928, 9660759, 10231032, 10358929, 11493657]; PIP5K1C [PMID 9043658, 9211928, 9660759, 10231032, 10358929, 11493657]; PLD2 [PMID 3135804, 7624799, 7628435, 7713498, 8246984, 9113989 and 3 more]; SYNJ1 [PMID 7624799, 7713498, 7721860, 7761412, 8246984, 8552192 and 26 more]; SYNJ2 [PMID 7624799, 7713498, 7721860, 7761412, 8246984, 9113989 and 26 more]; TPTE2 [PMID 7556092, 9043658, 9211928, 9367831, 10358929, 11493657].
PIK3C2G catalyses a step that precedes the step catalysed by HCST [PMID 9043658, 9211928, 10358929, 11493657]; MTMR3 [PMID 7556092, 9043658, 9211928, 10358929, 11493657]; PI4K2A [PMID 7624799, 7628435, 7713498, 8246984, 9043658, 9113989 and 7 more]; PI4KB [PMID 7624799, 7628435, 7713498, 7961848, 8246984, 9043658 and 8 more]; PIK3C2A [PMID 9043658, 9211928, 10358929, 11493657]; PIK3C2B [PMID 9043658, 9211928, 10358929, 11493657]; PIK3C3 [PMID 9043658, 9211928, 10358929, 11493657]; PIK3CA [PMID 9043658, 9211928, 10358929, 11493657]; PIK3CB [PMID 9043658, 9211928, 10358929, 11493657]; PIK3CD [PMID 9043658, 9211928, 10358929, 11493657]; PIK3CG [PMID 9043658, 9211928, 10358929, 11493657]; PIK3R1 [PMID 9043658, 9211928, 10358929, 11493657]; PIK3R2 [PMID 9043658, 9211928, 10358929, 11493657]; PIK3R3 [PMID 9043658, 9211928, 10358929, 11493657]; PIK3R5 [PMID 9043658, 9211928, 10358929, 11493657]; PIP4K2A [PMID 7624799, 7628435, 7713498, 8246984, 9043658, 9113989 and 7 more]; PIP4K2B [PMID 7624799, 7628435, 7713498, 8246984, 9043658, 9113989 and 7 more]; PIP4K2C [PMID 7624799, 7628435, 7713498, 8246984, 9043658, 9113989 and 7 more]; PIP5K1A [PMID 1850246, 1851250, 2174884, 7624799, 7628435, 7713498 and 27 more]; PIP5K1B [PMID 1850246, 1851250, 2174884, 7624799, 7628435, 7713498 and 27 more]; PIP5K1C [PMID 1850246, 1851250, 2174884, 7624799, 7628435, 7713498 and 27 more]; TPTE2 [PMID 7556092, 9043658, 9211928, 9367831, 10358929, 11493657].
PIK3C2G controls consumption of 1-phosphatidyl-1D-myo-inositol 3,5-bisphosphate(5-) [PMID 9043658, 9211928, 10358929, 11493657]; 1-phosphatidyl-1D-myo-inositol 4-phosphate(3-) [PMID 7624799, 7713498, 8246984, 9113989, 9337861, 9830063 and 1 more]; 1-phosphatidyl-1D-myo-inositol 5-phosphate(3-) [PMID 9043658, 9211928, 10358929, 11493657]; 1-phosphatidyl-1D-myo-inositol(1-) [PMID 7624799, 7628435, 7713498, 8246984, 9113989, 9337861 and 2 more].
PIK3C2G controls production of 1-phosphatidyl-1D-myo-inositol 3,4-bisphosphate(5-) [PMID 7624799, 7713498, 8246984, 9113989, 9337861, 9830063 and 1 more]; 1-phosphatidyl-1D-myo-inositol 3,5-bisphosphate(5-) [PMID 9043658, 9211928, 10358929, 11493657]; 1-phosphatidyl-1D-myo-inositol 3-phosphate(3-) [PMID 7624799, 7628435, 7713498, 8246984, 9113989, 9337861 and 2 more]; 1-phosphatidyl-1D-myo-inositol 5-phosphate(3-) [PMID 9043658, 9211928, 10358929, 11493657].